Ozone (part 1 of 32)
Mus musculus, Comparative Toxicogenomics Database, MeSH D010126

Ozone results in decreased expression of mRNA:
- Acsl1, Acta1, Actc1, Adcy4, Adipoq, Adrb3, Ahr, Alas2, Ang2, Aox1, Apoe, Atf6b, Atp2a3, B2m, Bckdha, Bnip3l, Calm4, Ca3, Cat, Cav1, Cavin2, Ccl5, Cd37, Cd47, Cd79a, Cd8b1, Cfd, Cidec, Ckm, Ckmt2, Cox7a1, Cpe, Crat, Csrp3, Ctla2a, Ctnna2, Cuta, Cxcl14, Cyp2a5, Cyp2e1, Cyp2f2, Cyp2s1, Dbp, Dcn, Dmbt1, Dpt, Ear1, Efnb2, Eno3, Ephx1, Evl, Fabp3, Fgf9, Fmo1, Fzd4, G0s2, Gngt2, Grem2, Gstm1, Gstm3, H19, H2-Aa, H2-Ab1, H2-DMa, H2-DMb1, H2-Eb1, H2-T23, Hba-a1, Hbb-b2, Hey1, Hoxb4, Hpgd, Ifi27, Ifi47, Ifna4, Igfbp7, Igh-VJ558, Iglv1, Itpr2, Ivns1abp, Kitl, Klf7, Klk8, Ldhb, Lhx5, Lipe, Lmo2, Ltb, Ly86, Lysmd2, Mapt, Mb, Mr1, Mup5, Myh7, Myl1, Myl2, Myl3, Myl4, Myl7, Ndrg2, Net1, Ninj1, Nr1d1, Ogn, Pcdha6, Pcp4l1, Pdcd4, Pecam1, Pigm, Pik3c3, Pim3, Pla2g7, Pltp, Polr2c, Pon1, Pou2f1, Ppfibp2, Ppp1cb, Prkd2, Ptprc, Ptprcap, Rab24, Ramp2, Rap2a, Reg1, Retn, Rps6ka2, S100a9, Sesn1, Sgcg, Slfn3, Snrk, Stag2, Tek, Tff2, Thbd, Thrsp, Tie1, Tnnc1, Tnnt1, Tnnt3, Tpra1, Tspan7, Tymp, Ube2b, Xist, Zkscan14 (PMID 12763052)
- Aard, Acaa1b, Adgb, Adra2a, Amigo2, Ankrd65, Aoc1, Asgr1, Atp2b4, Bcam, Bcl2a1b, Bpifa1, Drc7, Ccdc33, Ccdc81, Ccl28, Ccpg1, Cd209b, Cd300e, Cd300lg, Cdhr3, Ces1f, Ces2e, Chst8, Clca1, Clcf1, Clec3a, Cma1, Colq, Cox6a2, Dnah11, Dpp6, Dusp1, Ecm2, Adgre4, Eomes, Erich3, Erich5, Fabp1, Cimip2b, Inka1, Fam3b, Fmo3, Gabbr1, Galnt15, Gbp8, Gfy, Gpr33, Gprasp2, Gzmb, H2-DMb2, Hbb-bt, Hepacam2, Hmcn1, Hr, Htra3, Ifi204, Ifitm6, Kcna1, Kcnh4, Kctd17, Klra7, Klrb1a, Klrc2, Klre1, Klri2, Krt80, Krt9, Ky, Ldlrad1, Lhb, Mamdc2, Mefv, Ms4a4a, Mup3, Ncr1, Ngp, Nkg7, Npr3, Cimap1b, P2rx6, Pcolce2, Pklr, Pmp2, Prf1, Proc, Prr18, Prss30, Ifi209, Pzp2, Rbpms, Rec8, Ric3, Rpl10-ps3, S1pr5, Scgb3a1, Sdk1, Sec16b, Sell, Shc3, Siglech, Slc14a2, Slc16a14, Slc35g3, Slc4a1, Slc5a8, Slfn1, Slfn4, Slpi, Stmnd1, Sult1d1, Tbata, Tbx21, Tgfb2, Tnfsf13b, Tppp, Trf, Trpm2, Ttll8, Unc13c, Wdr95, Ccn4, Wnt10b (PMID 33026818)
- Abcb1a, Adgrl3, Adora3, Ahdc1, Ampd1, Anks1b, Atp6v1b1, Bcl9l, Bicd1, Btg4, Cacna1i, Calml3, Cd83, Cdh26, Cnpy1, Col26a1, Col6a5, Cryaa, Cyp1a1, Cyp4a12b, Cyp4f37, D7Ertd443e, Dact2, Dnaaf4, Dnaaf6, Dnah2, Dthd1, Fbxo10, Fhl1, Fzd8, Gabrb1, Gfi1b, Glb1l3, Gpr37, Gtsf1l, Gys2, H4c16, H4c17, Hamp, Has1, Hectd2os, Hes1, Hfm1, Ifnb1, Igkv3-2, Iqch, Islr2, Itgad, Kcnj13, Klrb1c, Lims2, Lyzl4, Mamdc4, Marchf1, Mpv17l, Mroh2a, Nat8l, Ndnf, Ntn4, Ocstamp, Otop1, Oxtr, Pdgfb, Phlda2, Prss36, Rasd1, S100a7a, Sbk1, Sema5b, Slc2a5, Slc38a11, Snord3b1, Snx31, Spag11b, Sptbn4, Tafa3, Tafa5, Tbc1d16, Tcim, Tmem53, Tmprss6, Tppp3, Tpsab1, Ucp1, Unc79, Vasn, Zfp14, Zfp990 (PMID 31626304)
- Abca1, Abcg2, Acly, Bpgm, Ccnb1, Cpt1a, Cyp17a1, Cyp1a2, Cyp2c29, Cyp2d10, Cyp2d11, Cyp3a11, Cyp3a16, Cyp4b1, Cyp7b1, Cyp8b1, Dld, Elovl3, G6pc1, Gpi1, H2-Q10, H2-T22, Hsd17b12, Hsd3b5, Ide, Idh1, Ifi203, Ifit1, Ifit3, Tor1aip2, Igfbp1, Irf6, Irf9, Irgm1, Lipa, Me1, Ifi211, Msmo1, Mttp, Nr5a2, Osbpl1a, Pex2, Sc5d, Scd1, Smpdl3a, Sucla2, Sult3a1, Sult5a1, Tfpi2 (PMID 16183385)
- Ankle1, Brca1, Bub1b, Ccne1, Ccnf, Cdc45, Cdca2, Cdca8, Cdk1, Cenpf, Cenpk, Cenpn, Chadl, Cip2a, Ckap2, Ckap2l, Dbf4, Dck, Depdc1b, Dlgap5, Esco2, Fancd2, Fanci, Gnas, H2bc23, Kif15, KIF4A, Melk, Mis18bp1, Mki67, Mmp17, Mms22l, Mthfd2, Ncapd2, Ncaph, Ndc1, Ndc80, Parpbp, Pimreg, Polq, Rad54l, Rrm2, Spdl1, Stil, Tacc3, Troap, Uhrf1 (PMID 24336422)
- C1qtnf2, Calcrl, Ccn5, Cd209a, Cd52, Csf3r, Dnali1, Eif4a2, Gbp2, Gbp4, Gimap4, Gyg1, Gzma, Hnrnpc, Hspa8, Il2rg, Il33, Klra12, Klra14-ps, Klra4, Klra9, Lst1, Ly6d, Myh10, Ncbp2, Nrn1, Pdgfa, Rtkn2, S100a4, S100a8, Scn3b, Slc1a3, Tnfsf10 (PMID 17095637)
- Ccl25, Ccl4, Ccr2, Ccr4, Cd40, Cd40lg, Csf1, Cxcr4, Ifng, Il18, Lta, Nos2, Tlr2, Tlr5, Tlr9 (PMID 26342085)
- Angpt1, Cby1, Dleu2, Ehmt2, Fzd2, Gata3, Gmfb, Il6st, Magix, Myct1, Rsrp1, Slc27a3, Trim37, Wnt7a (PMID 17460151)
- Acer2, Csn3, Havcr1, Ms4a4c, Pcdh18 (PMID 19555225)
- Alox15, Cmklr1, Fpr2, Ltb4r1 (PMID 29471542)
- Btg1, Mir351, Mir378a (PMID 34558223)
- Igfbp3, Krtap17-1, Thbs3 (PMID 25658374)
- Il1b, Il6, Tnf (PMID 15570426)
- Cxcl1, Socs3 (PMID 20123758)
- CCL21 (PMID 26673133)
- Hmox1 (PMID 38897669)
- Mir30d (PMID 29739446)
- Scgb1a1 (PMID 14515223)

Ozone results in increased expression of mRNA:
- Ablim1, Acsbg1, Acss2, Adam12, Adam5, Aifm3, Ambp, Ano9, Anpep, Anxa10, Atf7ip2, Atg9b, Atp10b, Awat1, B3galt5, Bcl2, C1qa, C1qb, C1qc, C4b, Calcb, Ccdc18, Ccna1, Ccne1, Ccnf, Ccno, Scart1, Cd28, Cd3e, Cd3g, Cd8b1, Cdc20b, Cdca5, Cds1, Ces1g, Cfh, Chl1, Cldn4, Clic5, Cnfn, Cryba2, Cyp2b10, Dlk2, Dnah8, Dpy19l2, Dsg3, Dtl, E2f7, Ear6, Efcab11, Eme1, Esco2, Exo1, Fads2, Fam25a, Fasn, Fga, Fgg, Foxe1, Foxn4, Gimap1, Gimap4, Gimap6, Gimap8, Gjb3, Gp2, Gpr84, Grhl3, Gsdmc3, Hdc, Hspb1, Ifi202b, Ikzf3, Il18r1, Il1bos, Incenp, Kifc1, Klk10, Kng2, Krt4, Lax1, Lck, Ldhc, Lmbrd2, Lrrc8b, Ly6g6c, Mafb, Mcidas, Saxo6, Mfsd2a, Mmp14, Msr1, Muc13, Muc5b, Mxd3, Ncan, Necab2, Nrcam, Nt5dc2, Ocstamp, Pask, Pbk, Pgam1, Pgc, Phgr1, Pla2g10, Prss32, Rasl10b, Rptoros, Sash1, Serpinb10, Serpinb2, Sh2d2a, Slc11a1, Slc17a8, Slc26a4, Slc6a8, Slc9a4, Slfn9, Smim24, Sprr2a3, Sptssb, Stil, Stmn1, Syngr1, Syt12, Syt2, Syt8, Tarm1, Tcf7, Thy1, Tmprss11e, Tnfsf14, Tubb3, Uaca, Vcan, Vsig1, Vsig4, Wfdc17 (PMID 33026818)
- Angptl2, Ankrd2, Carmil1, Ccl24, Cd177, Cmklr1, Cnn3, Col1a1, Cwh43, Cxcr3, Dio3, Ednrb, Egln3, Esrp2, F13a1, Fgf13, Fgf23, Galnt9, Gcnt3, Gdf3, Gjb4, Grpr, Gucy2c, Hells, Ifit1bl2, Il24, Itgb6, Kcnh3, Kif14, Krt13, Krt36, Krt6a, Ly6c2, Mrgpra2a, Ms4a4a, Msantd3, Mt3, Mymk, Ngf, Olfm4, Orc1, Pbp2, Pdyn, Pkd1l2, Ppbp, Prok2, Rad54b, Sectm1b, Serpina3k, Sprr2a2, Ston2, Uchl1, Upk3bl, Wnt7a (PMID 31626304)
- Acot9, Angptl4, Areg, Arg2, Bcar3, Bdnf, Calca, Ccl20, Cd14, Cd163, Ch25h, Cirbp, Cnga2, Eci2, Esd, F3, Fdx1, Fgfbp1, Gch1, Gclc, Gna13, Gpx2, Gsta1, Gsta2, Hnrnpdl, Ifrd1, Kcnk1, Lox, Lpin2, Ly6f, Map3k6, Mat1a, Myc, Myom1, Nfil3, Orm1, Per2, Phlda1, Pmvk, Ppp1r2, Psat1, Ptpn14, Serpina3m, Slc28a3, Slc38a4, Slc7a11, Srxn1, Sult1a1, Tnfrsf12a, Tspan4, Tuba1c, Txnrd1, Lyve1 (PMID 17095637)
- Amd2, Anxa1, Birc5, Ccl17, Cd44, Cdk1, Cks1b, Clcn5, Clu, Ctsh, Cyp51, Dntt, Ect2, Hipk3, Hmgb2, Kpna2, Krt19, Lcn2, Lrg1, Lsm5, Ltf, Mmp12, Mrpl54, Msln, Mt2, Nap1l4, Oprk1, Pes1, Plk4, Rangap1, Rbm3, Rrm1, S100a6, Saa3, Saal1, Septin5, Serpina3n, Sfn, Smc2, Spag5, Spast, Spp1, Sprr1a, Tgoln2, Thbs1, Timp1, Top2a, Zrsr2 (PMID 12763052)
- Ccnb1, Ccne2, Cdca3, Cdkn3, Cep55, Ctps1, Ereg, Gins2, Homer2, Il1rn, Kif11, Kif20a, Lonrf3, Mad2l1, Mal, Mis18bp1, Ncapg, Notch3, Prc1, Psca, Rgs16, Sgo1, Shcbp1, Spc24, SPRR2A, Tacc3, Tgm1, Trip13, Ttk (PMID 25658374)
- Atf3, Bzw1, Cdc20, Cdc6, Ceacam1, Chek1, Clec4n, Gadd45g, Gcnt2, H2ac23, Ids, Npr3, Nuf2, Per1, Ptgs1, Racgap1, Rrm2, Serpine1, Tmem37, Tnc, Ube2c (PMID 19555225)
- Amy2a5, Angpt1, Ccdc117, Cyp7b1, Dnaja1, Dnajb4, Fkbp4, Hsp90aa1, Hsp90ab1, Hspa5, Hspa8, Klra20, Marco, Mcm5, Ms4a6d, P4ha1, Ptp4a1, Ticam1, Tsc22d2, Wfdc12 (PMID 21543283)
- Adamts4, Cdkn1a, Ddit4, Doc2b, Fkbp5, Hpx, Mmp8, Prss22, Ptx3, Socs3, Tnf, Tnfaip6, Zbtb16 (PMID 17460151)
- Mir130b, Mir144, Mir195a, Mir222, Mir301b, Mir338, Mir384, Mir669h, Mir694, Mirlet7i (PMID 29739446)
- Cox4i1, Cox5a, Cxcl11, Ifng, Il12a, Ncam1, Nrf1, Scd1 (PMID 27240593)
- Ccl19, Ccl22, Cebpb, Il1r1, Stat3 (PMID 26342085)
- Btnl1, H2-Eb2, Hspa1b, Lta (PMID 20032013)
- Ccl7, Cxcl1, Cxcl10, Cxcl3 (PMID 11777981)
- Ccl8, Chil4, Clca1, Muc5ac (PMID 28891433)
- Ctse, Il10, S100a14, Wdfy1 (PMID 20826374)
- CYP2B6, Grp, Rorc, Vpreb3 (PMID 24336422)
- Arg1, Clec10a, Retnla (PMID 26135595)
- Bmp1, Ccr2, Tgfb3 (PMID 38897669)
- Ccl11, Ccl3, Cxcl2 (PMID 10027076)
- Cxcl5, Il1b, Il1r2 (PMID 14754758)
- Cyp4a14, Mt1, Pfn1 (PMID 16183385)
- Il13, Il33, Il5 (PMID 26282284)
- Csf2, Mif (PMID 26752192)
- Fos, Jun (PMID 16864405)
- Hmox1, Nos2 (PMID 10715624)
- Mir2137, Mir22 (PMID 34558223)
- Myd88, Tlr2 (PMID 17626835)
- Saa1, Saa2 (PMID 28533327)
- Slc23a1, Sod2 (PMID 20417186)
- Ccl2 (PMID 12217210)
- Ctnnal1 (PMID 22359570)
- Fasl (PMID 18315731)
- Il17a (PMID 23755285)
- Il18 (PMID 35928613)
- Il1a (PMID 17575079)
- Il6 (PMID 10027081)
- Mmp9 (PMID 12763055)
- Nfe2l2 (PMID 23766849)
- Ptgs2 (PMID 18926814)
- Sftpa1 (PMID 17307210)
- Tlr4 (PMID 11159012)
- Trpc1 (PMID 25736131)

Ozone results in increased expression of protein:
- Dnm1l, Mff, Prkn, Trpa1, Trpv1 (PMID 35928613)
- Csf2, Csf3, Fasl, Il5 (PMID 18315731)
- Agtr1a, Ccl4, Ccr1 (PMID 27679563)
- Ccl7, Ccr3, Cxcl10 (PMID 11777981)
- Cxcl1, Il6, Tnf (PMID 11463606)
- Il13, Il4, Tslp (PMID 30090343)
- Map1lc3b, Pink1, Sqstm1 (PMID 35866636)
- Akt1, Il6ra (PMID 26949510)
- Alb, Scgb1a1 (PMID 14515223)
- C3, Il1b (PMID 14701711)
- Ccl2, Cxcl2 (PMID 11498801)
- Ccl20, Cxcl5 (PMID 23434795)
- Ccl3, Mt2 (PMID 18929643)
- CXCL8, Il17a (PMID 27380433)
- Hmox1, Hspb1 (PMID 12763055)
- Il18, Nlrp3 (PMID 32167222)
- Lcn2, Sftpd (PMID 22300504)
- Mmp2, Mmp9 (PMID 18007984)
- Mt1, Pfn1 (PMID 16183385)
- Nfkb1, Ptgs2 (PMID 15064226)
- Tnfrsf1a, Tnfrsf1b (PMID 15516495)
- Acta2 (PMID 28381600)
- App (PMID 29385576)
- Ccl11 (PMID 12794034)
- Fos (PMID 16864405)
- Hspa1b (PMID 21543283)
- Il33 (PMID 26282284)
- Mki67 (PMID 33026818)
- Nfe2l2 (PMID 23766849)
- Nos2 (PMID 11919077)
- Oga (PMID 24862973)
- Pla2g4a (PMID 12855403)
- Tgfa (PMID 26464147)
- Tgfb1 (PMID 28279894)
- Trpc1 (PMID 25736131)

Ozone results in decreased expression of protein:
- Il12b, Il13, Il1a (PMID 28533327)
- Il1b, Il6, Tnf (PMID 15570426)
- Mfn2, Opa1, Pink1 (PMID 35928613)
- Ccnb1, Tfpi2 (PMID 16183385)
- Ifng, Nr3c1 (PMID 27380433)
- Nfe2l2, Nqo1 (PMID 30090343)
- Cav1 (PMID 18207479)
- Cdh1 (PMID 28381600)
- Foxj1 (PMID 33026818)
- Il10 (PMID 12855403)
- Ins1 (PMID 33253011)
- Scgb1a1 (PMID 14515223)
- Sftpb (PMID 37202362)

Ozone results in increased secretion of protein:
- Ccl11, Csf3, Cxcl1, Cxcl10, Il6 (PMID 31626304)
- Il5 (PMID 26282284)
- Mif (PMID 26752192)
- Muc5ac (PMID 23766849)
- Scgb1a1 (PMID 14515223)
- Tnf (PMID 36376488)

Ozone results in increased expression of:
- Mir145a, Mir155, Mir17, Mir181a-2, Mir21a, MIR320A, Mir744, Mir92-1, Mirlet7b (PMID 35201360)
- Hif1a (PMID 24040961)

Ozone results in increased phosphorylation of protein:
- Mapk1, Mapk3 (PMID 21543283)
- Egfr (PMID 26464147)
- Hspb2 (PMID 29284473)
- Jun (PMID 17460151)
- Mapk14 (PMID 27380433)
- Stat3 (PMID 20826374)

Ozone affects the expression of mRNA:
- Hmox1, Nqo1 (PMID 23766849)
- Tnfrsf1a, Tnfrsf1b (PMID 11159038)
- Depdc1a (PMID 25658374)
- Mir106a (PMID 29739446)

Ozone results in increased activity of protein:
- Nfkb1, Rela (PMID 12162464)
- F3 (PMID 18381685)
- Gpx1 (PMID 29284473)
- Mmp2 (PMID 18007984)
- Mmp9 (PMID 12763055)

Ozone results in increased activity of protein modified form:
- Jun, Rela (PMID 21543283)

Ozone results in increased cleavage of protein:
- Casp1 (PMID 32167222)

Ozone results in increased mutagenesis of gene:
- Hprt1 (PMID 15613823)

Ozone results in decreased secretion of protein:
- Lep (PMID 27240593)

Ozone results in decreased expression of:
- Mir20a (PMID 35201360)

Ozone results in increased expression of mRNA alternative form:
- Mir2137 (PMID 34558223)

Ozone results in increased oxidation of protein:
- Sftpa1 (PMID 17307210)

Ozone results in decreased expression of mRNA mutant form:
- Tlr4 (PMID 11159012)

Interactions in context:
- [Air Pollutants results in increased abundance of Ozone] which results in decreased expression of A mRNA (PMID 34911549)
- [Air Pollutants results in increased abundance of [Ozone co-treated with Soot]] which results in increased expression of AAAS mRNA (PMID 34911549)
- [Air Pollutants results in increased abundance of Ozone] which results in increased expression of AAAS mRNA (PMID 34911549)
- [Air Pollutants results in increased abundance of Ozone] which results in increased expression of AADAC mRNA (PMID 27106289)
- [Air Pollutants results in increased abundance of [Ozone co-treated with Soot]] which results in decreased expression of AARD mRNA (PMID 34911549)
- [Air Pollutants results in increased abundance of Ozone] which results in decreased expression of AARD mRNA (PMID 27106289, 34911549)
- [Air Pollutants results in increased abundance of [Ozone co-treated with Soot]] which results in decreased expression of AASS mRNA (PMID 34911549)
- [Air Pollutants results in increased abundance of Ozone] which results in decreased expression of AASS mRNA (PMID 27106289, 34911549)
- [Air Pollutants results in increased abundance of [Ozone co-treated with Soot]] which results in decreased expression of AATK mRNA (PMID 34911549)
- [Air Pollutants results in increased abundance of [Ozone co-treated with Soot]] which results in decreased expression of ABAT mRNA (PMID 34911549)
- [Air Pollutants results in increased abundance of Ozone] which results in decreased expression of ABAT mRNA (PMID 34911549)
- [Air Pollutants results in increased abundance of [Ozone co-treated with Soot]] which results in decreased expression of ABCA1 mRNA (PMID 34911549)
- [Air Pollutants results in increased abundance of Ozone] which results in decreased expression of ABCA1 mRNA (PMID 34911549)
- [Air Pollutants results in increased abundance of Ozone] which results in increased expression of ABCA13 mRNA (PMID 27106289)
- [Air Pollutants results in increased abundance of [Ozone co-treated with Soot]] which results in decreased expression of ABCA17 mRNA (PMID 34911549)
- [Air Pollutants results in increased abundance of Ozone] which results in decreased expression of ABCA17 mRNA (PMID 34911549)
- [Air Pollutants results in increased abundance of [Ozone co-treated with Soot]] which results in increased expression of ABCA4 mRNA (PMID 34911549)
- [Air Pollutants results in increased abundance of Ozone] which results in increased expression of ABCA4 mRNA (PMID 34911549)
- [Air Pollutants results in increased abundance of [Ozone co-treated with Soot]] which results in decreased expression of ABCA8A mRNA (PMID 34911549)
- [Air Pollutants results in increased abundance of Ozone] which results in decreased expression of ABCA8A mRNA (PMID 34911549)
- [Air Pollutants results in increased abundance of [Ozone co-treated with Soot]] which results in decreased expression of ABCA8B mRNA (PMID 34911549)
- [Air Pollutants results in increased abundance of Ozone] which results in decreased expression of ABCA8B mRNA (PMID 34911549)
- [Air Pollutants results in increased abundance of [Ozone co-treated with Soot]] which results in decreased expression of ABCA9 mRNA (PMID 34911549)
- [Air Pollutants results in increased abundance of [Ozone co-treated with Soot]] which results in decreased expression of ABCB1A mRNA (PMID 34911549)
- [Air Pollutants results in increased abundance of Ozone] which results in decreased expression of ABCB1A mRNA (PMID 34911549)
- [Air Pollutants results in increased abundance of [Ozone co-treated with Soot]] which results in decreased expression of ABCB4 mRNA (PMID 34911549)
- [Air Pollutants results in increased abundance of [Ozone co-treated with Soot]] which results in increased expression of ABCC12 mRNA (PMID 34911549)
- [Air Pollutants results in increased abundance of Ozone] which results in increased expression of ABCC12 mRNA (PMID 34911549)
- [Air Pollutants results in increased abundance of [Ozone co-treated with Soot]] which results in decreased expression of ABCC9 mRNA (PMID 34911549)
- [Air Pollutants results in increased abundance of [Ozone co-treated with Soot]] which results in decreased expression of ABCD2 mRNA (PMID 34911549)
- [Air Pollutants results in increased abundance of Ozone] which results in increased expression of ABCD3 mRNA (PMID 34911549)
- [Air Pollutants results in increased abundance of [Ozone co-treated with Soot]] which results in decreased expression of ABCG1 mRNA (PMID 34911549)
- [Air Pollutants results in increased abundance of [Ozone co-treated with Soot]] which results in decreased expression of ABCG2 mRNA (PMID 34911549)
- [Air Pollutants results in increased abundance of Ozone] which results in increased expression of ABCG2 mRNA (PMID 34911549)
- [Air Pollutants results in increased abundance of [Ozone co-treated with Soot]] which results in decreased expression of ABCG3 mRNA (PMID 34911549)
- [Air Pollutants results in increased abundance of Ozone] which results in decreased expression of ABCG3 mRNA (PMID 34911549)
- [Air Pollutants results in increased abundance of [Ozone co-treated with Soot]] which results in increased expression of ABHD11 mRNA (PMID 34911549)
- [Air Pollutants results in increased abundance of [Ozone co-treated with Soot]] which results in increased expression of ABHD12B mRNA (PMID 34911549)
- [Air Pollutants results in increased abundance of Ozone] which results in increased expression of ABHD12B mRNA (PMID 34911549)
- [Air Pollutants results in increased abundance of [Ozone co-treated with Soot]] which results in decreased expression of ABHD16A mRNA (PMID 34911549)
- [Air Pollutants results in increased abundance of [Ozone co-treated with Soot]] which results in increased expression of ABHD8 mRNA (PMID 34911549)
- [Air Pollutants results in increased abundance of [Ozone co-treated with Soot]] which results in decreased expression of ABI3 mRNA (PMID 34911549)
- [Air Pollutants results in increased abundance of [Ozone co-treated with Soot]] which results in decreased expression of ABI3BP mRNA (PMID 34911549)
- [Air Pollutants results in increased abundance of Ozone] which results in decreased expression of ABI3BP mRNA (PMID 27106289, 34911549)
- [Air Pollutants results in increased abundance of [Ozone co-treated with Soot]] which results in increased expression of ABITRAM mRNA (PMID 34911549)
- [Air Pollutants results in increased abundance of Ozone] which results in increased expression of ABITRAM mRNA (PMID 34911549)
- [Air Pollutants results in increased abundance of Ozone] which results in increased expression of ABL2 mRNA (PMID 27106289)
- [Air Pollutants results in increased abundance of [Ozone co-treated with Soot]] which results in decreased expression of ABLIM1 mRNA (PMID 34911549)
- [Air Pollutants results in increased abundance of [Ozone co-treated with Soot]] which results in increased expression of ABTB3 mRNA (PMID 34911549)
- [Air Pollutants results in increased abundance of Ozone] which results in increased expression of ABTB3 mRNA (PMID 34911549)
- [Air Pollutants results in increased abundance of [Ozone co-treated with Soot]] which results in decreased expression of ACAA1B mRNA (PMID 34911549)
- [Air Pollutants results in increased abundance of Ozone] which results in decreased expression of ACAA1B mRNA (PMID 34911549)
- [Air Pollutants results in increased abundance of [Ozone co-treated with Soot]] which results in decreased expression of ACACA mRNA (PMID 34911549)
- [Air Pollutants results in increased abundance of [Ozone co-treated with Soot]] which results in decreased expression of ACAP1 mRNA (PMID 34911549)
- [Air Pollutants results in increased abundance of Ozone] which results in decreased expression of ACAP1 mRNA (PMID 34911549)
- [Air Pollutants results in increased abundance of [Ozone co-treated with Soot]] which results in decreased expression of ACBD4 mRNA (PMID 34911549)
- [Air Pollutants results in increased abundance of Ozone] which results in decreased expression of ACBD4 mRNA (PMID 34911549)
- [Air Pollutants results in increased abundance of Ozone] which results in decreased expression of ACBD5 mRNA (PMID 27106289)
- [Air Pollutants results in increased abundance of [Ozone co-treated with Soot]] which results in decreased expression of ACE mRNA (PMID 34911549)
- [Air Pollutants results in increased abundance of [Ozone co-treated with Soot]] which results in decreased expression of ACER2 mRNA (PMID 34911549)
- [Air Pollutants results in increased abundance of [Ozone co-treated with Soot]] which results in decreased expression of ACKR4 mRNA (PMID 34911549)
- [Air Pollutants results in increased abundance of [Ozone co-treated with Soot]] which results in decreased expression of ACLY mRNA (PMID 34911549)
- [Air Pollutants results in increased abundance of Ozone] which results in increased expression of ACO1 mRNA (PMID 34911549)
- [Air Pollutants results in increased abundance of Ozone] which results in decreased expression of ACOT1 mRNA (PMID 27106289, 34911549)
- [Air Pollutants results in increased abundance of [Ozone co-treated with Soot]] which results in decreased expression of ACOXL mRNA (PMID 34911549)
- [Air Pollutants results in increased abundance of [Ozone co-treated with Soot]] which results in increased expression of ACP5 mRNA (PMID 34911549)
- [Air Pollutants results in increased abundance of Ozone] which results in decreased expression of ACRBP mRNA (PMID 27106289, 34911549)
- [Air Pollutants results in increased abundance of [Ozone co-treated with Soot]] which results in increased expression of ACSL4 mRNA (PMID 34911549)
- [Air Pollutants results in increased abundance of Ozone] which results in increased expression of ACSL4 mRNA (PMID 34911549)
- [Air Pollutants results in increased abundance of [Ozone co-treated with Soot]] which results in increased expression of ACSM1 mRNA (PMID 34911549)
- [Ovalbumin co-treated with Ozone] results in increased expression of ACTA2 protein (PMID 34285515)
- [Air Pollutants results in increased abundance of Ozone] which results in decreased expression of ACTC1 mRNA (PMID 34911549)
- [Air Pollutants results in increased abundance of Ozone] which results in decreased expression of ACTL7B mRNA (PMID 27106289)
- [Air Pollutants results in increased abundance of [Ozone co-treated with Soot]] which results in increased expression of ACTN1 mRNA (PMID 34911549)
- [Air Pollutants results in increased abundance of [Ozone co-treated with Soot]] which results in decreased expression of ACTN3 mRNA (PMID 34911549)
- [Air Pollutants results in increased abundance of [Ozone co-treated with Soot]] which results in decreased expression of ACVR1C mRNA (PMID 34911549)
- [Air Pollutants results in increased abundance of Ozone] which results in decreased expression of ACVR1C mRNA (PMID 27106289)
- [Air Pollutants results in increased abundance of [Ozone co-treated with Soot]] which results in decreased expression of ACVRL1 mRNA (PMID 34911549)
- [Air Pollutants results in increased abundance of Ozone] which results in decreased expression of ACVRL1 mRNA (PMID 34911549)
- [Air Pollutants results in increased abundance of [Ozone co-treated with Soot]] which results in increased expression of ACYP1 mRNA (PMID 34911549)
- [Air Pollutants results in increased abundance of Ozone] which results in increased expression of ADAM10 mRNA (PMID 34911549)
- [Air Pollutants results in increased abundance of [Ozone co-treated with Soot]] which results in increased expression of ADAM12 mRNA (PMID 34911549)
- [Air Pollutants results in increased abundance of Ozone] which results in increased expression of ADAM12 mRNA (PMID 27106289, 34911549)
- [Air Pollutants results in increased abundance of [Ozone co-treated with Soot]] which results in decreased expression of ADAM19 mRNA (PMID 34911549)
- [Air Pollutants results in increased abundance of Ozone] which results in decreased expression of ADAM1B mRNA (PMID 27106289)
- [Air Pollutants results in increased abundance of Ozone] which results in decreased expression of ADAM2 mRNA (PMID 27106289)
- [Air Pollutants results in increased abundance of [Ozone co-treated with Soot]] which results in decreased expression of ADAM22 mRNA (PMID 34911549)
- [Air Pollutants results in increased abundance of Ozone] which results in increased expression of ADAM30 mRNA (PMID 27106289)
- [Air Pollutants results in increased abundance of [Ozone co-treated with Soot]] which results in decreased expression of ADAM33 mRNA (PMID 34911549)
- [Air Pollutants results in increased abundance of [Ozone co-treated with Soot]] which results in increased expression of ADAM5 mRNA (PMID 34911549)
- [Air Pollutants results in increased abundance of [Ozone co-treated with Soot]] which results in decreased expression of ADAMTS1 mRNA (PMID 34911549)
- [Air Pollutants results in increased abundance of [Ozone co-treated with Soot]] which results in decreased expression of ADAMTS10 mRNA (PMID 34911549)
- [Air Pollutants results in increased abundance of Ozone] which results in decreased expression of ADAMTS10 mRNA (PMID 34911549)
- [Air Pollutants results in increased abundance of [Ozone co-treated with Soot]] which results in increased expression of ADAMTS12 mRNA (PMID 34911549)
- [Air Pollutants results in increased abundance of Ozone] which results in increased expression of ADAMTS12 mRNA (PMID 34911549)
- [Air Pollutants results in increased abundance of [Ozone co-treated with Soot]] which results in increased expression of ADAMTS15 mRNA (PMID 34911549)
- [Air Pollutants results in increased abundance of Ozone] which results in increased expression of ADAMTS15 mRNA (PMID 34911549)
- [Air Pollutants results in increased abundance of [Ozone co-treated with Soot]] which results in decreased expression of ADAMTS20 mRNA (PMID 34911549)
- [Air Pollutants results in increased abundance of [Ozone co-treated with Soot]] which results in increased expression of ADAMTS4 mRNA (PMID 34911549)
- [Air Pollutants results in increased abundance of Ozone] which results in increased expression of ADAMTS4 mRNA (PMID 27106289, 34911549)
- [NOTCH3 gene mutant form affects the susceptibility to Ozone] which affects the expression of ADAMTS4 mRNA (PMID 25658374)
- [Air Pollutants results in increased abundance of Ozone] which results in increased expression of ADAMTS7 mRNA (PMID 27106289)
- [Air Pollutants results in increased abundance of [Ozone co-treated with Soot]] which results in decreased expression of ADAMTSL1 mRNA (PMID 34911549)
- [Air Pollutants results in increased abundance of [Ozone co-treated with Soot]] which results in decreased expression of ADAMTSL2 mRNA (PMID 34911549)
- [Air Pollutants results in increased abundance of Ozone] which results in decreased expression of ADAMTSL2 mRNA (PMID 34911549)
- [Air Pollutants results in increased abundance of [Ozone co-treated with Soot]] which results in decreased expression of ADAMTSL5 mRNA (PMID 34911549)
- [Air Pollutants results in increased abundance of [Ozone co-treated with Soot]] which results in increased expression of ADAP1 mRNA (PMID 34911549)
- [Air Pollutants results in increased abundance of [Ozone co-treated with Soot]] which results in decreased expression of ADAP2 mRNA (PMID 34911549)
- [Air Pollutants results in increased abundance of [Ozone co-treated with Soot]] which results in decreased expression of ADARB1 mRNA (PMID 34911549)
- [Air Pollutants results in increased abundance of [Ozone co-treated with Soot]] which results in increased expression of ADAT2 mRNA (PMID 34911549)
- [Air Pollutants results in increased abundance of [Ozone co-treated with Soot]] which affects the expression of ADCY1 mRNA (PMID 34911549)
- [Air Pollutants results in increased abundance of [Ozone co-treated with Soot]] which results in decreased expression of ADCY2 mRNA (PMID 34911549)
- [Air Pollutants results in increased abundance of [Ozone co-treated with Soot]] which results in decreased expression of ADCY4 mRNA (PMID 34911549)
- [Air Pollutants results in increased abundance of Ozone] which results in decreased expression of ADCY4 mRNA (PMID 34911549)
- [Air Pollutants results in increased abundance of [Ozone co-treated with Soot]] which results in decreased expression of ADCY8 mRNA (PMID 34911549)
- [Air Pollutants results in increased abundance of Ozone] which results in increased expression of ADD2 mRNA (PMID 27106289)
- [Air Pollutants results in increased abundance of [Ozone co-treated with Soot]] which results in decreased expression of ADD3 mRNA (PMID 34911549)
- [Air Pollutants results in increased abundance of Ozone] which results in increased expression of ADGRA1 mRNA (PMID 34911549)
- [Air Pollutants results in increased abundance of [Ozone co-treated with Soot]] which results in decreased expression of ADGRD1 mRNA (PMID 34911549)
- [Air Pollutants results in increased abundance of [Ozone co-treated with Soot]] which results in decreased expression of ADGRE1 mRNA (PMID 34911549)
- [Air Pollutants results in increased abundance of Ozone] which results in increased expression of ADGRE1 mRNA (PMID 34911549)
- [Air Pollutants results in increased abundance of [Ozone co-treated with Soot]] which results in decreased expression of ADGRE4 mRNA (PMID 34911549)
- [Air Pollutants results in increased abundance of [Ozone co-treated with Soot]] which results in decreased expression of ADGRE5 mRNA (PMID 34911549)
- [Air Pollutants results in increased abundance of Ozone] which results in decreased expression of ADGRE5 mRNA (PMID 34911549)
- [Air Pollutants results in increased abundance of [Ozone co-treated with Soot]] which results in decreased expression of ADGRF5 mRNA (PMID 34911549)
- [Air Pollutants results in increased abundance of Ozone] which results in decreased expression of ADGRF5 mRNA (PMID 34911549)
- [Air Pollutants results in increased abundance of [Ozone co-treated with Soot]] which results in decreased expression of ADGRL1 mRNA (PMID 34911549)
- [Air Pollutants results in increased abundance of Ozone] which results in decreased expression of ADGRL1 mRNA (PMID 34911549)
- [Air Pollutants results in increased abundance of Ozone] which results in decreased expression of ADGRL2 mRNA (PMID 34911549)
- [Air Pollutants results in increased abundance of [Ozone co-treated with Soot]] which results in decreased expression of ADGRL3 mRNA (PMID 34911549)
- [Air Pollutants results in increased abundance of Ozone] which results in decreased expression of ADGRL3 mRNA (PMID 34911549)
- [Air Pollutants results in increased abundance of [Ozone co-treated with Soot]] which results in decreased expression of ADGRL4 mRNA (PMID 34911549)
